Thiamin triphosphate (cpd01937) in ModelSEED biochemistry

formula C12H17N4O10P3S, charge -2, mass 502.0; SMILES Cc1ncc(C[n+]2csc(CCOP(=O)([O-])OP(=O)([O-])OP(=O)([O-])O)c2C)c(N)n1; InChIKey IWLROWZYZPNOFC-UHFFFAOYSA-L

Synonyms: 3-[(4-amino-2-methylpyrimidin-5-yl)methyl]-4-methyl-5-(2-{[oxido({[oxido(phosphonatooxy)phosphoryl]oxy})phosphoryl]oxy}ethyl)-1,3-thiazol-3-ium; TTP(3-); Thiamine triphosphate; thiamin triphosphate trianion; thiamin triphosphate(3-); thiamine triphosphate; thiamine triphosphate trianion; thiamine triphosphate(3-)

KEGG C03028; MetaCyc CPD-611; ChEBI 58938; BiGG thmtp

Formed in:
- ATP + TPP <=> ADP + Thiamin triphosphate (rxn00437, EC 2.7.4.15, 2.7.6.2)
- Thiamin triphosphate [inside] <=> Thiamin triphosphate [outside] (rxn33743)
Consumed in:
- H2O + Thiamin triphosphate => Phosphate + TPP + H+ (rxn00439, EC 3.6.1.28)
- H2O [inside] + Thiamin triphosphate [inside] => Phosphate [inside] + TPP [inside] + H+ [outside] (rxn42210)